Organism: Homo sapiens

Steps (the source gives no order; links and order are inferred where one step's product is used by another):

Step 1. Complex assembly
Inputs: SDF1 (CXCL12) [extracellular region] + CXCR4 [integral to membrane]
Outputs: SDF1/CXCR4 {active} [integral to membrane]
Where:
  SDF1/CXCR4 {active} = complex of CXCR4, SDF1 (CXCL12)
Evidence (PubMed): 8752281, 8752280
Leads to: step 42, step 39, step 49, step 2, step 10, step 50, step 30, step 36, step 43, step 51, step 11, step 45

Step 2. Complex assembly
Inputs: SDF1/CXCR4 {active} [integral to membrane] + Jak2
Outputs: SDF1/CXCR4/JAK2 {active} [integral to membrane]
Where:
  SDF1/CXCR4/JAK2 {active} = complex of CXCR4 {O4'-phospho-L-tyrosine at 157}, Jak2 {O4'-phospho-L-tyrosine at 1007, O4'-phospho-L-tyrosine at 1008}, SDF1 (CXCL12)
Evidence (PubMed): 15615703, 10506573
Leads to: step 33, step 4, step 7, step 3

Step 3.
Inputs: PI3K Class I family
Outputs: PI3K Class I family {active} [plasma membrane]
Catalyst: SDF1/CXCR4/JAK2 {active} [integral to membrane]
Activated by: the process Hematopoietic Stem Cell
Where:
  PI3K Class I family = any of PI3K p110-beta/p85-beta, PI3K-gamma/p101, PI3K p110-alpha/p85-beta, PI3K {form 2}, PI3K-beta, PI3K p110-delta/p85-beta, PI3K p110-beta/p55-gamma, PI3K p110-delta/p55-gamma, PI3K-gamma/p84, PI3K p110-alpha/p55-gamma, PI3K-delta
  PI3K {form 2} = complex of P110-alpha (PIK3CA), PIK3R1
  PI3K-beta = complex of PIK3R1, p110-beta (PIK3CB)
  PI3K-gamma/p84 = complex of PI3Kgamma (PIK3CG), p84 (PIK3R6)
  PI3K Class I family {active} = any of PI3K p110-beta/p85-beta, PI3K-gamma/p101, PI3K p110-alpha/p85-beta, PI3K {form 2}, PI3K-beta, PI3K p110-delta/p85-beta, PI3K p110-beta/p55-gamma, PI3K p110-delta/p55-gamma, PI3K-gamma/p84, PI3K p110-alpha/p55-gamma, PI3K-delta
Evidence (PubMed): 11369622
Leads to: step 20, step 13, establishment of cell polarity

Step 4.
Inputs: STAT1-3-5
Outputs: STAT1-3-5-active {active}
Location: cytoplasm
Catalyst: SDF1/CXCR4/JAK2 {active} [integral to membrane]
Where:
  STAT1-3-5 = any of STAT5A, STAT5B, STAT1, STAT3
  STAT1-3-5-active {active} = any of STAT5A {O4'-phospho-L-tyrosine at 694}, STAT5B {O4'-phospho-L-tyrosine at 699}, STAT1 {O4'-phospho-L-tyrosine at 701}, STAT3 {O4'-phospho-L-tyrosine at 705, O-phospho-L-serine at 727}
Evidence (PubMed): 15615703, 10506573
Leads to: step 5

Step 5. Complex assembly
Inputs: 2 STAT1-3-5-active {active}
Outputs: STAT1-3-5 (dimer) {active}
Location: cytoplasm
Where:
  STAT1-3-5 (dimer) {active} = complex of 2 STAT1-3-5-active {active}
Evidence (PubMed): 10506573
Leads to: step 6

Step 6. Transport
Inputs: STAT1-3-5 (dimer) {active} [cytoplasm]
Outputs: STAT1-3-5 (dimer) {active} [nucleus]
Evidence (PubMed): 10506573

Step 7.
Inputs: STAT2
Outputs: STAT2 {O4'-phospho-L-tyrosine at 690}
Location: cytoplasm
Catalyst: SDF1/CXCR4/JAK2 {active} [integral to membrane]
Evidence (PubMed): 10506573, 11369622
Leads to: step 8

Step 8. Complex assembly
Inputs: 2 STAT2 {O4'-phospho-L-tyrosine at 690}
Outputs: STAT2 (dimer) {active}
Location: cytoplasm
Where:
  STAT2 (dimer) {active} = complex of 2 STAT2 {O4'-phospho-L-tyrosine at 690}
Evidence (PubMed): 10506573, 11369622
Leads to: step 9

Step 9. Transport
Inputs: STAT2 (dimer) {active} [cytoplasm]
Outputs: STAT2 (dimer) {active} [nucleus]
Evidence (PubMed): 10506573, 11369622

Step 10. Complex assembly
Inputs: Gi family/GDP/G beta/gamma {inactive} + GTP
Outputs: Gi family/GTP {active, form 1} [cytoplasm] + GDP + GNB1/GNG2 {active} [cytoplasm]
Catalyst: SDF1/CXCR4 {active} [integral to membrane]
Where:
  Gi family/GTP {active, form 1} = complex of Gi family, GTP
  Gi family = any of GNAI2, GNAI3, GNAO2, GNAO1, GNAZ, GNAI1
  GNB1/GNG2 {active} = complex of GNG2, GNB1
Evidence (PubMed): 17056591
Leads to: step 40, step 12, step 33, step 34, step 22, step 44, step 30, step 35, step 32, step 27, cell adhesion, cAMP biosynthetic process

Step 11. Complex assembly
Inputs: G13/GDP/Gbeta gamma {inactive} + GTP
Outputs: G13/GTP {active, form 1} [cytoplasm] + GDP + GNB1/GNG2 {active} [cytoplasm]
Catalyst: SDF1/CXCR4 {active} [integral to membrane]
Where:
  G13/GDP/Gbeta gamma {inactive} = complex of GNG2, GDP, GNB1, G13 (GNA13)
  G13/GTP {active, form 1} = complex of GTP, G13 (GNA13)
Evidence (PubMed): 17056591
Leads to: step 40, step 12, step 33, step 34, step 22, step 44, step 30, step 31, step 35, step 32, step 27, cell adhesion

Step 12.
Inputs: PI3K Class I family
Outputs: PI3K Class I family {active} [plasma membrane]
Catalyst: GNB1/GNG2 {active} [cytoplasm]
Evidence (PubMed): 12682230, 9722546, 10570282
Leads to: step 20, step 13, establishment of cell polarity

Step 13.
Inputs: PI-4-5-P2
Outputs: PI-3-4-5-P3
Location: plasma membrane
Catalyst: PI3K Class I family {active}
Evidence (PubMed): 12682230, 9722546, 10570282
Leads to: step 19, step 14, step 15

Step 14.
Inputs: PI-3-4-5-P3
Outputs: PI-4-5-P2
Location: plasma membrane
Catalyst: PTEN
Evidence (PubMed): 15994292, 12077227
Leads to: step 28, step 13

Step 15. Transport with reaction
Inputs: Akt1 [cytoplasm]
Outputs: Akt1 {active, O-phospho-L-threonine at 308} [plasma membrane]
Catalyst: PI-3-4-5-P3 [plasma membrane] | PDK1 (PDPK1) {active, O-phospho-L-serine at 241} [plasma membrane]
Evidence (PubMed): 18596232, 10570282
Leads to: step 16, chemotaxis

Step 16.
Inputs: Akt1 {active, O-phospho-L-threonine at 308}
Outputs: Akt1 {active, O-phospho-L-threonine at 308, O-phospho-L-serine at 473}
Location: plasma membrane
Catalyst: mTORC2
Where:
  mTORC2 = complex of mTOR, RICTOR, GBL (MLST8), SIN1 (MAPKAP1)
Evidence (PubMed): 12682230, 18596232, 10570282
Leads to: step 17, step 18, chemotaxis

Step 17.
Inputs: FOXO1
Outputs: FOXO1 {inactive, O-phospho-L-threonine at 24, O-phospho-L-serine at 256, O-phospho-L-serine at 319}
Location: nucleus
Catalyst: Akt1 {active, O-phospho-L-threonine at 308, O-phospho-L-serine at 473} [plasma membrane]
Evidence (PubMed): 11544290

Step 18.
Inputs: BAD
Outputs: BAD {inactive, O-phospho-L-serine at 99}
Catalyst: Akt1 {active, O-phospho-L-threonine at 308, O-phospho-L-serine at 473} [plasma membrane]
Evidence (PubMed): 11544290

Step 19.
Inputs: PI-3-4-5-P3
Outputs: PI-3-4-P2
Location: plasma membrane
Catalyst: SHIP
Evidence (PubMed): 16038794, 10606629

Step 20. Transport with reaction
Inputs: PKC zeta (PRKCZ) [cytoplasm]
Outputs: PKC zeta (PRKCZ) {active, phosphorylated residue} [plasma membrane]
Catalyst: PI3K Class I family {active} [plasma membrane]
Evidence (PubMed): 18596232, 15630457
Leads to: step 21, regulation of heterotypic cell-cell adhesion, chemotaxis, cell proliferation

Step 21. Gene expression
Product: MMP9
Location: extracellular region
Activated by: the process Hematopoietic Stem Cell | PKC zeta (PRKCZ) {active, phosphorylated residue} [plasma membrane]
Evidence (PubMed): 15630457

Step 22.
Inputs: RAC1-CDC42/GDP {inactive} + GTP
Outputs: GDP + RAC1-CDC42/GTP {active}
Catalyst: GNB1/GNG2 {active} [cytoplasm]
Where:
  RAC1-CDC42/GDP {inactive} = complex of RAC1-CDC42, GDP
  RAC1-CDC42 = any of Rac1, CDC42
  RAC1-CDC42/GTP {active} = complex of RAC1-CDC42, GTP
Evidence (PubMed): 17056591
Leads to: step 23

Step 23.
Inputs: PAK1
Outputs: PAK1 {active}
Location: cytoplasm
Catalyst: RAC1-CDC42/GTP {active}
Evidence (PubMed): 17056591
Leads to: step 24

Step 24.
Inputs: LIMK1
Outputs: LIMK1 {O-phospho-L-threonine at 508}
Catalyst: PAK1 {active} [cytoplasm]
Evidence (PubMed): 11784854
Leads to: step 25, chemotaxis, positive regulation of lamellipodium assembly

Step 25.
Inputs: cofilin (CFL1)
Outputs: cofilin (CFL1) {inactive, O-phospho-L-serine at 3}
Catalyst: LIMK1 {O-phospho-L-threonine at 508}
Evidence (PubMed): 11784854
Leads to: step 26

Step 26.
Inputs: cofilin (CFL1) {inactive, O-phospho-L-serine at 3}
Outputs: cofilin (CFL1) [filamentous actin]
Catalyst: SHH1L (SSH1) [filamentous actin]
Evidence (PubMed): 16230460
Leads to: chemotaxis, actin filament depolymerization

Step 27.
Inputs: PLC beta
Outputs: PLC beta {active}
Location: cytoplasm
Catalyst: GNB1/GNG2 {active}
Activated by: the process T-Lymphocyte
Where:
  PLC beta = any of PLC beta 3 (PLCB3), PLC beta 2 (PLCB2), PLC beta 1 (PLCB1)
  PLC beta {active} = any of PLC beta 3 (PLCB3), PLC beta 2 (PLCB2), PLC beta 1 (PLCB1)
Evidence (PubMed): 17675482
Leads to: step 28

Step 28.
Inputs: PI-4-5-P2 [plasma membrane]
Outputs: IP3 + DAG
Catalyst: PLC beta {active} [cytoplasm]
Evidence (PubMed): 17675482, 18596232
Leads to: step 29

Step 29. Transport
Inputs: Ca2+
Outputs: Ca2+ [cytoplasm]
Catalyst: IP3
Evidence (PubMed): 17675482, 9722546

Step 30. Complex assembly
Inputs: SDF1/CXCR4 {active} [integral to membrane] + SHP1-2
Outputs: SDF1/CXCR4/SHP1-2 {active} [integral to membrane]
Catalyst: GNB1/GNG2 {active} [cytoplasm]
Where:
  SHP1-2 = any of SHP1 (PTPN6), SHP2 (PTPN11)
  SDF1/CXCR4/SHP1-2 {active} = complex of SHP1-2, CXCR4, SDF1 (CXCL12)
Evidence (PubMed): 10506573, 11157475
Leads to: chemotaxis

Step 31.
Inputs: RhoA-B-C/GDP {inactive} + GTP
Outputs: GDP + RhoA-B-C/GTP {active, form 1}
Catalyst: G13/GTP {active, form 1} [cytoplasm]
Where:
  RhoA-B-C/GDP {inactive} = complex of GDP, RhoA-B-C
  RhoA-B-C = any of RhoC, RHOA, RhoB
  RhoA-B-C/GTP {active, form 1} = complex of RhoA-B-C, GTP
Evidence (PubMed): 17056591
Leads to: chemotaxis

Step 32. Complex assembly
Inputs: PLIC-1 (UBQLN1) + GNB1/GNG2 {active} [cytoplasm]
Outputs: G beta/gamma/PLIC-1 {inactive} [lamellipodium]
Where:
  G beta/gamma/PLIC-1 {inactive} = complex of PLIC-1 (UBQLN1), GNG2, GNB1
Evidence (PubMed): 14662753
Leads to: receptor internalization

Step 33. Complex assembly
Inputs: p130 CAS (BCAR1) + FAK (PTK2) + paxillin (PXN)
Outputs: FAK/p130 Cas/Paxillin [membrane raft]
Catalyst: GNB1/GNG2 {active} [cytoplasm] | SDF1/CXCR4/JAK2 {active} [integral to membrane] | Src Family Kinases-active (LCK) {active}
Inhibited by: Gi family/GTP/RGS1 {active} [cytoplasm]
Where:
  FAK/p130 Cas/Paxillin = complex of p130 CAS (BCAR1) {O4'-phospho-L-tyrosine}, FAK (PTK2) {O4'-phospho-L-tyrosine at 397}, paxillin (PXN) {O4'-phospho-L-tyrosine}
  Src Family Kinases-active (LCK) {active} = any of Fgr {active, O4'-phospho-L-tyrosine at 412}, Lyn {active, O4'-phospho-L-tyrosine at 396}, Lck {active, O4'-phospho-L-tyrosine at 393}, Yes (YES1) {active, O4'-phospho-L-tyrosine at 425}, Blk {active, O4'-phospho-L-tyrosine at 388}, Hck {active, O4'-phospho-L-tyrosine at 410}, Src {active, O4'-phospho-L-tyrosine at 419}, Fyn {active, O4'-phospho-L-tyrosine at 420}
  Gi family/GTP/RGS1 {active} = complex of Gi family, RGS1, GTP
Evidence (PubMed): 15728464, 12590707, 11369622, 10753828

Step 34. Complex assembly
Inputs: RACK1 + GNB1/GNG2 {active} [cytoplasm]
Outputs: G beta/gamma/RACK1 {inactive} [cytoplasm]
Where:
  G beta/gamma/RACK1 {inactive} = complex of RACK1, GNG2, GNB1
Evidence (PubMed): 18596232

Step 35.
Inputs: Src Family Kinase (LCK)
Outputs: Src Family Kinase-active (LCK) {active}
Catalyst: GNB1/GNG2 {active} [cytoplasm]
Inhibited by: Gi family/GTP/RGS1 {active} [cytoplasm]
Evidence (PubMed): 17056591, 15728464, 12590707

Step 36. Complex assembly
Inputs: SDF1/CXCR4 {active} [integral to membrane] + CD45 (PTPRC)
Outputs: SDF1/CXCR4/CD45 {active} [membrane raft]
Where:
  SDF1/CXCR4/CD45 {active} = complex of CXCR4, CD45 (PTPRC) {O4'-phospho-L-tyrosine}, SDF1 (CXCL12)
Evidence (PubMed): 12519755, 16503409
Leads to: step 37

Step 37.
Inputs: Lck {inactive, O4'-phospho-L-tyrosine at 505}
Outputs: Lck
Catalyst: SDF1/CXCR4/CD45 {active} [membrane raft]
Evidence (PubMed): 12519755
Leads to: step 39, step 38

Step 38.
Inputs: Lck
Outputs: Lck {inactive, O4'-phospho-L-tyrosine at 505}
Catalyst: CSK/PAG1 {active}
Where:
  CSK/PAG1 {active} = complex of CSK, PAG1 {O4'-phospho-L-tyrosine at 317}
Evidence (PubMed): 12036857
Leads to: step 37

Step 39.
Inputs: Lck
Outputs: Lck {active, O4'-phospho-L-tyrosine at 394}
Catalyst: SDF1/CXCR4 {active} [integral to membrane]
Activated by: the process T-Lymphocyte
Evidence (PubMed): 12036857
Leads to: step 40, chemotaxis

Step 40. Complex assembly
Inputs: TCR/CD3/MHC II/CD4 {active} [integral to membrane] + Lck {active, O4'-phospho-L-tyrosine at 394}
Outputs: TCR/CD3/MHC II/CD4/LCK {active} [integral to membrane]
Catalyst: GNB1/GNG2 {active} [cytoplasm]
Inhibited by: Gi family/GTP/RGS1 {active} [cytoplasm]
Where:
  TCR/CD3/MHC II/CD4 {active} = complex of MHC II alpha (HLA-DRA), 2 TCRz (CD247), 2 CD3E, CD4, peptide, TCR-alpha (TRAC), CD3D, CD3G, TCR-beta (TRBC1), MHC II beta
  TCR/CD3/MHC II/CD4/LCK {active} = complex of 2 CD3E {active, O4'-phospho-L-tyrosine at 188, O4'-phospho-L-tyrosine at 199}, MHC II alpha (HLA-DRA), CD3D {active, O4'-phospho-L-tyrosine at 149, O4'-phospho-L-tyrosine at 160}, peptide, CD4, Lck {O4'-phospho-L-tyrosine at 394}, TCR-alpha (TRAC), CD3G, TCR-beta (TRBC1), 2 TCRz (CD247) {active, O4'-phospho-L-tyrosine at 72, O4'-phospho-L-tyrosine at 83, O4'-phospho-L-tyrosine at 111, O4'-phospho-L-tyrosine at 123, O4'-phospho-L-tyrosine at 142, O4'-phospho-L-tyrosine at 153}, MHC II beta
Evidence (PubMed): 16919488, 17537990
Leads to: step 41

Step 41. Complex assembly
Inputs: TCR/CD3/MHC II/CD4/LCK {active}
Location: integral to membrane
Evidence (PubMed): 16919488

Step 42.
Inputs: SDF1/CXCR4 {active}
Outputs: SDF1/CXCR4 {inactive, form 2}
Location: integral to membrane
Catalyst: GRK6
Where:
  SDF1/CXCR4 {inactive, form 2} = complex of CXCR4 {O-phospho-L-serine}, SDF1 (CXCL12)
Evidence (PubMed): 12032308, 14704365
Leads to: step 46, step 47

Step 43. Complex assembly
Inputs: VAV1 + SDF1/CXCR4 {active} [integral to membrane]
Outputs: SDF1/CXCR4/VAV1 {active} [cell leading edge]
Where:
  SDF1/CXCR4/VAV1 {active} = complex of CXCR4, VAV1 {O4'-phospho-L-tyrosine at 174}, SDF1 (CXCL12)
Evidence (PubMed): 15618472
Leads to: step 44

Step 44.
Inputs: RAC1-CDC42/GDP {inactive} + GTP
Outputs: RAC1-CDC42/GTP {active} + GDP
Catalyst: GNB1/GNG2 {active} [cytoplasm] | SDF1/CXCR4/VAV1 {active} [cell leading edge]
Evidence (PubMed): 15872091, 15618472
Leads to: cell adhesion, establishment of cell polarity

Step 45.
Inputs: SDF1/CXCR4 {active}
Outputs: SDF1/CXCR4 {inactive, form 2}
Location: integral to membrane
Catalyst: GRK2
Evidence (PubMed): 10521508
Leads to: step 46, step 47

Step 46. Transport
Inputs: SDF1/CXCR4 {inactive, form 2} [integral to membrane]
Outputs: SDF1/CXCR4 {inactive, form 2} [endosome]
Catalyst: DMN1/GTP | beta Arrestin3 (ARR3) [plasma membrane] | HGS [endosome]
Activated by: the process receptor internalization
Where:
  DMN1/GTP = complex of DNM1, GTP
Evidence (PubMed): 14602072, 10521508
Leads to: step 48

Step 47. Transport
Inputs: SDF1/CXCR4 {inactive, form 2} [integral to membrane]
Outputs: SDF1/CXCR4 {inactive, form 2} [endosome]
Catalyst: beta Arrestin2 (ARRB2) [plasma membrane] | HGS [endosome] | DMN1/GTP
Activated by: the process receptor internalization
Evidence (PubMed): 14602072, 12032308, 10521508, 10644702
Leads to: step 48

Step 48.
Inputs: SDF1/CXCR4 {inactive, form 2} [endosome]
Outputs: SDF1/CXCR4 {inactive, form 1} [lysosome]
Catalyst: ITCH [endosome]
Where:
  SDF1/CXCR4 {inactive, form 1} = complex of CXCR4 {O-phospho-L-serine, ubiquitinylated lysine at 327, ubiquitinylated lysine at 331, ubiquitinylated lysine at 333}, SDF1 (CXCL12)
Evidence (PubMed): 11641392

Step 49.
Inputs: RALB/GDP {inactive} + GTP
Outputs: GDP + RALB/GTP {active}
Catalyst: SDF1/CXCR4 {active} [integral to membrane]
Activated by: the process B-Lymphocyte
Where:
  RALB/GDP {inactive} = complex of RALB, GDP
  RALB/GTP {active} = complex of RALB, GTP
Evidence (PubMed): 18227351
Leads to: chemotaxis

Step 50.
Inputs: RAP2A-B/GDP {inactive} + GTP
Outputs: GDP + RAP2A-B/GTP {active}
Catalyst: SDF1/CXCR4 {active} [integral to membrane]
Activated by: the process B-Lymphocyte
Where:
  RAP2A-B/GDP {inactive} = complex of GDP, RAP2A-B
  RAP2A-B/GTP {active} = complex of RAP2A-B, GTP
Evidence (PubMed): 12133960
Leads to: chemotaxis

Step 51. Transport
Inputs: SSH1L
Outputs: SSH1L [filamentous actin]
Catalyst: SDF1/CXCR4 {active} [integral to membrane]
Evidence (PubMed): 16230460

Step 52.
Inputs: RAP1B/GDP {inactive} + GTP
Outputs: RAP1B/GTP {active} + GDP
Catalyst: FAK/p130 Cas/Paxillin [membrane raft]
Activated by: the process Pro-B-Lymphocyte
Where:
  RAP1B/GDP {inactive} = complex of RAP1B, GDP
  RAP1B/GTP {active} = complex of RAP1B, GTP
Evidence (PubMed): 18319399, 17568820
Leads to: step 53

Step 53. Complex assembly
Inputs: paxillin (PXN) + Pyk2 (PTK2B) + Crk
Outputs: PYK2/Paxillin/CRK
Catalyst: RAP1B/GTP {active}
Where:
  PYK2/Paxillin/CRK = complex of paxillin (PXN) {O4'-phospho-L-tyrosine}, Pyk2 (PTK2B) {O4'-phospho-L-tyrosine}, Crk {O4'-phospho-L-tyrosine}
Evidence (PubMed): 18319399, 11369622, 9722546
Leads to: chemotaxis

Step 54. Complex assembly
Inputs: 2 SDF1 (CXCL12) [extracellular region] + CXCR4 (dimer) [integral to membrane]
Outputs: SDF1/CXCR4 (dimer) {active} [integral to membrane]
Where:
  CXCR4 (dimer) = complex of 2 CXCR4
  SDF1/CXCR4 (dimer) {active} = complex of 2 CXCR4, 2 SDF1 (CXCL12)
Evidence (PubMed): 18799424
Leads to: chemotaxis

Step 55.
Inputs: HGS
Outputs: HGS {ubiquitinylated lysine}
Location: endosome
Catalyst: ITCH
Inhibited by: VPS4
Where:
  VPS4 = any of VPS4A, VPS4B
Evidence (PubMed): 14602072

Members (88): AKT1, ARR3, ARRB2, BAD, BCAR1, BLK, CD247, CD3D, CD3E, CD3G, CD4, CDC42, CFL1, CRK, CSK, CXCL12, CXCR4, DNM1, FGR, FOXO1, FYN, GNA13, GNAI1, GNAI2, GNAI3, GNAO1, GNAZ, GNB1, GNG2, GRK2, GRK6, HCK, HGS, HLA-DRA, ITCH, JAK2, LCK, LIMK1, LYN, MAPKAP1, MLST8, MMP9, MTOR, O00145, P04229, P29777, PAG1, PAK1, PDPK1, PIK3CA, PIK3CB, PIK3CG, PIK3R1, PIK3R6, PLCB1, PLCB2, PLCB3, PRKCZ, PTK2, PTK2B, PTPN11, PTPN6, PTPRC, PXN, RAC1, RACK1, RALB, RAP1B, RAP2A, RGS1, RHOA, RHOB, RHOC, RICTOR, SRC, SSH1, STAT1, STAT2, STAT3, STAT5A, STAT5B, TRAC, TRBC1, UBQLN1, VAV1, VPS4A, VPS4B, YES1

Pathway: CXCR4-mediated signaling events
NCI-Nature Pathway Interaction Database cxcr4_pathway

Outcomes:
- chemotaxis: activated by: LIMK1 {O-phospho-L-threonine at 508}
- chemotaxis: activated by: PYK2/Paxillin/CRK
- chemotaxis: activated by: RALB/GTP {active}
- chemotaxis: activated by: Akt1 {active, O-phospho-L-threonine at 308, O-phospho-L-serine at 473}
- chemotaxis: activated by: RhoA-B-C/GTP {active, form 1}
- chemotaxis: activated by: SHH1L (SSH1)
- chemotaxis: activated by: RAP2A-B/GTP {active}
- chemotaxis: activated by: Ca2+
- chemotaxis: activated by: cofilin (CFL1)
- chemotaxis: activated by: Pro-B-Lymphocyte
- chemotaxis: inhibited by: RGS1
- chemotaxis: inhibited by: SDF1/CXCR4 (dimer) {active}
- chemotaxis: activated by: Lck {active, O4'-phospho-L-tyrosine at 394}
- chemotaxis: activated by: PKC zeta (PRKCZ) {active, phosphorylated residue}
- chemotaxis: activated by: SDF1/CXCR4/SHP1-2 {active}
- actin filament depolymerization: activated by: cofilin (CFL1)
- positive regulation of lamellipodium assembly: activated by: LIMK1 {O-phospho-L-threonine at 508}
- cAMP biosynthetic process: inhibited by: Gi family/GTP {active, form 1}
- regulation of heterotypic cell-cell adhesion: activated by: Pro-B-Lymphocyte
- regulation of heterotypic cell-cell adhesion: activated by: PKC zeta (PRKCZ) {active, phosphorylated residue}
- regulation of heterotypic cell-cell adhesion: activated by: Hematopoietic Stem Cell
- regulation of heterotypic cell-cell adhesion: inhibited by: RGS1
- establishment of cell polarity: activated by: SHH1L (SSH1)
- establishment of cell polarity: activated by: PI3K Class I family {active}
- establishment of cell polarity: activated by: RAC1-CDC42/GTP {active}
- receptor internalization: activated by: T cell receptor signaling pathway
- receptor internalization: inhibited by: G beta/gamma/PLIC-1 {inactive}
- cell adhesion: activated by: FAK/p130 Cas/Paxillin
- cell adhesion: activated by: RAC1-CDC42/GTP {active}
- cell adhesion: activated by: T-Lymphocyte
- cell adhesion: activated by: Pro-B-Lymphocyte
- degradation: activated by: VPS4
- cell proliferation: activated by: PKC zeta (PRKCZ) {active, phosphorylated residue}
- cell proliferation: activated by: Hematopoietic Stem Cell